Pathway figure: DZP active constituents on myopia through the “AGE-RAGE diabetic complication signaling” pathway
Paper: Mechanism of Chinese botanical drug Dizhi pill for myopia: An integrated study based on bioinformatics and network analysis. Longkun Liu, et al. Medicine (Baltimore). 2023 Sep 22;102(38):e34753. PMC10519534, F8
Possible Homo sapiens genes, matched automatically to the figure's text: SMAD4, STAT3, JAK2, SELE, MMP2, TF, BAX, CDK4

Caption: Mechanism of DZP active constituents on myopia through the “AGE-RAGE diabetic complication signaling” pathway. The solid arrows in the diagram represent signaling facilitation, the dashed arrows represent inhibition, the red targets play an up-regulation role on signaling and the green targets play a down-regulation role. AGE-RAGE = advanced glycosylation end-products-Receptor for advanced glycosylation end-products, DZP = Dizhi pill.
